# yhbX

Organism: Escherichia coli K-12 MG1655
Source: RegulonDB 14.5
Location: 3319988-3321613, reverse strand
Promoter sequences: the transcription start is the capital letter

Genes in order:
1. yhbX (b3173): putative hydrolase YhbX

Transcription units:
- yhbX; activated by Nac. Weak evidence.
